Organism: Citrifermentans bemidjiense (strain ATCC BAA-1014 / DSM 16622 / JCM 12645 / Bem) (Geobacter bemidjiensis)

Member: Phosphate acyltransferase, gene plsX (Gbem_3109), UniProt B5E8U7, EC 2.3.1.274
  a fatty acyl-[ACP] + phosphate = an acyl phosphate + holo-[ACP] [RHEA:42292]
  Location: Cytoplasm
  Evidence for the pathway: by sequence model

Pathway: phospholipid metabolism (lipid metabolism) in Citrifermentans bemidjiense (strain ATCC BAA-1014 / DSM 16622 / JCM 12645 / Bem) (Geobacter bemidjiensis).
